MNXR198457: reaction in the MetaNetX namespace

Reaction: 3,5-di-C-glucosyl-2,4,4',6-tetrahydroxydibenzoylmethane + H(+) = isovitexin 8-C-beta-glucoside + H2O
Mass and charge balanced.
Compounds:
- 3,5-di-C-glucosyl-2,4,4',6-tetrahydroxydibenzoylmethane (MNXM1372349; metacycM:CPD-20023), C27H31O16, charge -1, SMILES O=C(CC(=O)C1=C(O)C([C@@H]2O[C@H](CO)[C@@H](O)[C@H](O)[C@H]2O)=C([O-])C([C@@H]2O[C@H](CO)[C@@H](O)[C@H](O)[C@H]2O)=C1O)C1=CC=C(O)C=C1
- H(+) (MNXM1; mnx:PROTON), H, charge 1, SMILES [H+]
- isovitexin 8-C-beta-glucoside (MNXM726839; chebi:69814), C27H30O15, charge 0, SMILES O=C1C=C(C2=CC=C(O)C=C2)OC2=C1C(O)=C([C@@H]1O[C@H](CO)[C@@H](O)[C@H](O)[C@H]1O)C(O)=C2[C@@H]1O[C@H](CO)[C@@H](O)[C@H](O)[C@H]1O
- H2O (WATER; mnx:WATER), H2O, charge 0, SMILES [H]O[H]
EC numbers: 4.2.1.M14

The same reaction in each source database:
- MetaCyc RXN-18730: 3,5-di-C-glucosyl-2,4,4',6-tetrahydroxydibenzoylmethane => vicenin-2 + H2O
